Thiamine diphosphate biosynthesis in Staphylococcus saprophyticus subsp. saprophyticus (strain ATCC 15305 / DSM 20229 / NCIMB 8711 / NCTC 7292 / S-41)

Class: Cofactor biosynthesis

Member: Aminopyrimidine aminohydrolase, gene tenA (SSP0789), UniProt Q49Z42, EC 3.5.99.2
  4-amino-5-aminomethyl-2-methylpyrimidine + H2O = 4-amino-5-hydroxymethyl-2-methylpyrimidine + NH4(+) [RHEA:31799]
  thiamine + H2O = 5-(2-hydroxyethyl)-4-methylthiazole + 4-amino-5-hydroxymethyl-2-methylpyrimidine + H(+) [RHEA:17509]
  Evidence for the pathway: by similarity
Member: Thiazole synthase, gene thiG (SSPP133), UniProt Q49UF2, EC 2.8.1.10
  [ThiS sulfur-carrier protein]-C-terminal-Gly-aminoethanethioate + 2-iminoacetate + 1-deoxy-D-xylulose 5-phosphate = [ThiS sulfur-carrier protein]-C-terminal Gly-Gly + 2-[(2R,5Z)-2-carboxy-4-methylthiazol-5(2H)-ylidene]ethyl phosphate + 2 H2O + H(+) [RHEA:26297]
  Location: Cytoplasm
  Function: Catalyzes the rearrangement of 1-deoxy-D-xylulose 5-phosphate (DXP) to produce the thiazole phosphate moiety of thiamine. Sulfur is provided by the thiocarboxylate moiety of the carrier protein ThiS. In vitro, sulfur can be provided by H(2)S.
  Evidence for the pathway: by sequence model
Member: Probable tRNA sulfurtransferase, gene thiI (SSP1048), UniProt Q49YE8, EC 2.8.1.4
  [ThiI sulfur-carrier protein]-S-sulfanyl-L-cysteine + a uridine in tRNA + 2 reduced [2Fe-2S]-[ferredoxin] + ATP + H(+) = [ThiI sulfur-carrier protein]-L-cysteine + a 4-thiouridine in tRNA + 2 oxidized [2Fe-2S]-[ferredoxin] + AMP + diphosphate [RHEA:24176]
  [ThiS sulfur-carrier protein]-C-terminal Gly-Gly-AMP + S-sulfanyl-L-cysteinyl-[cysteine desulfurase] + AH2 = [ThiS sulfur-carrier protein]-C-terminal-Gly-aminoethanethioate + L-cysteinyl-[cysteine desulfurase] + A + AMP + 2 H(+) [RHEA:43340]
  Location: Cytoplasm
  Function: Catalyzes the ATP-dependent transfer of a sulfur to tRNA to produce 4-thiouridine in position 8 of tRNAs, which functions as a near-UV photosensor. Also catalyzes the transfer of sulfur to the sulfur carrier protein ThiS, forming ThiS-thiocarboxylate. This is a step in the synthesis of thiazole, in the thiamine biosynthesis pathway. The sulfur is donated as persulfide by IscS.
  Evidence for the pathway: by sequence model

Sub-pathway: 4-methyl-5-(2-phosphoethyl)-thiazole from 5-(2-hydroxyethyl)-4-methylthiazole
Step 1 of 1: Hydroxyethylthiazole kinase, gene thiM (SSP0791), UniProt Q49Z40, EC 2.7.1.50
  5-(2-hydroxyethyl)-4-methylthiazole + ATP = 4-methyl-5-(2-phosphooxyethyl)-thiazole + ADP + H(+) [RHEA:24212]
  Cofactors: Mg(2+)
  Evidence for the pathway: by sequence model

Sub-pathway: thiamine phosphate from 4-amino-2-methyl-5-diphosphomethylpyrimidine and 4-methyl-5-(2-phosphoethyl)-thiazole
Step 1 of 1: Thiamine-phosphate synthase, gene thiE (SSP0792), UniProt Q49Z39, EC 2.5.1.3
  2-[(2R,5Z)-2-carboxy-4-methylthiazol-5(2H)-ylidene]ethyl phosphate + 4-amino-2-methyl-5-(diphosphooxymethyl)pyrimidine + 2 H(+) = thiamine phosphate + CO2 + diphosphate [RHEA:47844]
  2-(2-carboxy-4-methylthiazol-5-yl)ethyl phosphate + 4-amino-2-methyl-5-(diphosphooxymethyl)pyrimidine + 2 H(+) = thiamine phosphate + CO2 + diphosphate [RHEA:47848]
  4-methyl-5-(2-phosphooxyethyl)-thiazole + 4-amino-2-methyl-5-(diphosphooxymethyl)pyrimidine + H(+) = thiamine phosphate + diphosphate [RHEA:22328]
  Cofactors: Mg(2+)
  Function: Condenses 4-methyl-5-(beta-hydroxyethyl)thiazole monophosphate (THZ-P) and 2-methyl-4-amino-5-hydroxymethyl pyrimidine pyrophosphate (HMP-PP) to form thiamine monophosphate (TMP).
  Evidence for the pathway: by sequence model
